A drug group

This drug group is Indeloxazine.
KEGG drug group DG02869

[Members]
* D08077  Indeloxazine (INN)
* D02170  Indeloxazine hydrochloride (JAN/USAN)
